Reaction catalysed:
- glutaryl-CoA + A = (2E)-glutaconyl-CoA + AH2
Rhea reactions: glutaryl-CoA + A = (2E)-glutaconyl-CoA + AH2 (RHEA:47420)
Cofactors recorded on its proteins: FAD (1)
Pathways recorded on its proteins:
- Aromatic compound metabolism; benzoyl-CoA degradation (1)

Swiss-Prot proteins (1 in 1 organisms):
- Desulfococcus multivorans: Acd (C3UVB0)

This is EC 1.3.99.32, glutaryl-CoA dehydrogenase (acceptor).
Class: Oxidoreductases (EC 1.-.-.-) > Acting on the CH-CH group of donors (EC 1.3.-.-) > With other acceptors (EC 1.3.99.-)
Comments:
- The anaerobic, sulfate-reducing bacterium Desulfococcus multivorans contains two glutaryl-CoA dehydrogenases: a decarboxylating enzyme (EC 1.3.8.6), and a nondecarboxylating enzyme (this entry).
- The two enzymes cause different structural changes around the glutaconyl carboxylate group, primarily due to the presence of either a tyrosine or a valine residue, respectively, at the active site.
